Cannabidiol
Cyprinus carpio, Comparative Toxicogenomics Database, MeSH D002185

Effects on cell and tissue processes:
- [Cannabidiol affects mitotic metaphase] which affects chromosome separation, in Brain, Cells, Cultured (PMID 32700163)
- Cannabidiol affects mitotic metaphase, in Brain, Cells, Cultured (PMID 32700163)
